Organism: Homo sapiens
Type: enzyme
EC: 5.4.99.45
Location: Nucleus (Potential)
General function: Involved in RNA binding
Specific function: Formation of pseudouridine at position 39 in the anticodon stem and loop of transfer RNAs
Domains: PseudoU_synth_1 (PF01416)

Associated metabolites
Pseudouridine; Uridine

Gene Ontology
Function: binding; catalytic activity; nucleic acid binding; isomerase activity; intramolecular transferase activity; rna binding; pseudouridine synthase activity
Process: metabolic process; macromolecule metabolic process; cellular macromolecule metabolic process; rna metabolic process; rna modification; pseudouridine synthesis

References
PMID 14702039, PMID 15489334, PMID 18669648, PMID 19413330

Protein: tRNA pseudouridine synthase 3 (gene PUS3, UniProt Q9BZE2, HMDBP09195, locus 11q24.2); also called tRNA pseudouridylate synthase 3, tRNA-uridine isomerase 3